Irg1: innate immunity interactions
Curated in InnateDB. Organism: Mus musculus.

- Rela interacts with Irg1 (physical association; Irg1 dna). chromatin immunoprecipitation assay, macrophage, bone marrow, PMID 23932714